# GntR regulon

Organism: Polaromonas naphthalenivorans CJ2
Source: RegPrecise 3
Regulator type: Transcription factor
Regulation mode: repressor
Size: 5 genes in 2 operons
Method: comparative genomics reconstruction; positions are relative to the first gene's start codon

Regulated operons:
Operon gntK-gntY-gntZ-gntX
  Sites: ATAGGATAGCGCTATCCCAA at -140 (score 6.5); AACGGATAGCGCTATCCAAG at -30 (score 6.1)
  gntK (Pnap_0046): Thermoresistant gluconokinase (EC 2.7.1.12)
  gntY (Pnap_0045): Predicted gluconate TRAP family transporter, DctQ subunit
  gntZ (Pnap_0044): Predicted gluconate TRAP family transporter, DctM subunit
  gntX (Pnap_0043): Predicted gluconate TRAP family transporter, DctP subunit
Operon gntR
  Site: CTTGGATAGCGCTATCCGTT at -128 (score 6.1)
  gntR (Pnap_0047): Gluconate utilization transcriptional regulator GntR, LacI family

Biological process: Gluconate utilization
Effector: Gluconate
Regulator family: LacI
Regulator locus tag: Pnap_0047
Regulog: GntR - Comamonadaceae
